MNXR194878: reaction in the MetaNetX namespace

Reaction: CDP-choline + Rab1b-GppNHp = CMP + O-Phosphocholine-Rab1b-GppNHp
Not balanced or not checked.
EC numbers: 2.7.1

The same reaction in each source database:
- SABIO-RK 15436: CDPcholine + Rab1b-GppNHp = CMP + O-Phosphocholine-Rab1b-GppNHp
